Caption: Role of integrins in tumor cell proliferation. (1) The crosstalk between integrins and growth factor receptors (summarized in ) promotes cancer cell proliferation. For instance, in ovarian cancer cells c-Met is activated via phosphorylation upon binding of α5β1 to fibronectin []. This activation leads to activation of Src and FAK and promotes proliferation and invasion []; (2) Tumor necrosis factor α (TNF-α) leads to an increased expression of integrins such as α2β1 and αvβ3 [,]; (3) The oncogene MYC (v-myc avian myelocytomatosis viral oncogene homolog) can bind to promoter elements of α1β1 and leads to enhanced transcription of this integrin []; (4) Integrins can interact with transmembrane receptors such as CD98hc. CD98hc modulates integrin signaling by o conferring integrins with “stiffness” that allows them to trigger their signaling pathway []. (Of note, the DNA cartoon was designed by Freepik). Big ellipse in green: cell; small ellipse in white: nucleus.
Paper: Integrins in the Spotlight of Cancer. Daniela Bianconi, et al. Int J Mol Sci. 2016 Dec;17(12):2037. PMC5187837, F3
Pathway figure: Role of integrins in tumor cell proliferation
